L-cysteine biosynthesis in Shigella flexneri

Class: Amino-acid biosynthesis

Sub-pathway: L-cysteine from L-serine
Step 1 of 2: Serine acetyltransferase, gene cysE (SF3646), UniProt P0A9D7, EC 2.3.1.30
  L-serine + acetyl-CoA = O-acetyl-L-serine + CoA [RHEA:24560]
  Location: Cytoplasm
